Automatic matches of the figure's words to Homo sapiens gene names (unchecked): MKRN1, FADD, XIAP, CASP3
Automatic matches of the figure's words to Mus musculus gene names (unchecked): hs, Mkrn1, Fadd, Xiap

Caption: ADT-OH leads to apoptosis of B16F10 cells via FADD-dependent apoptotic pathway. In B16F10 cells, ADT-OH promotes IκBα degradation and inhibits NF-κB activation, thus leading to down-regulate NF-κB-targeted anti-apoptotic genes, such as XIAP, BCL2, to finally induce apoptosis. In addition, ADT-OH can also increase the expression level of intracellular FADD by decreasing the expression level of MKRN1, an E3 ubiquitin ligase of FADD, thereby activating caspase 8 in downstream to further induce caspase 3 activation, finally enhancing apoptosis.
Paper: ADT-OH, a hydrogen sulfide-releasing donor, induces apoptosis and inhibits the development of melanoma in vivo by upregulating FADD. Fangfang Cai, et al. Cell Death Dis. 2020 Jan;11(1):33. PMC6965651, F8
Pathway figure: ADT-OH, a hydrogen sulfide-releasing donor, induces apoptosis and inhibits the development of melanoma in vivo by upregulating FADD
